Acetazolamide
KEGG compound C06805

[Properties]
- Formula: C4H6N4O3S2
- Exact mass: 221.9881
- Mol weight: 222.25

[Comment]
- Same as: D00218

[Cross-references]
- CAS: 59-66-5
- PubChem: 9024
- ChEBI: 27690
- PDB-CCD: AZM[PDBj]
- J-GLOBAL: J1.395A
